Proposed molecular model of dietary omega-3 fatty acid interference with IL-1 signaling pathways leading to COX-2 induction in EC
The omega-3 fatty acid docosahexaenoate attenuates endothelial cyclooxygenase-2 induction through both NADP(H) oxidase and PKCε inhibition. Marika Massaro, et al. Proc Natl Acad Sci U S A. 2006 Oct 10;103(41):15184-15189. PMC1622797, F5

Proposed molecular model of dietary omega-3 fatty acid interference with IL-1 signaling pathways leading to COX-2 induction in EC. IL-1 binds to the IL-1 receptor type I (IL-1RI), which heterodimerizes with the IL-1 receptor accessory protein (IL-1RAcP). The IL-1R-associated kinases (IRAK) are then recruited and associated by the adapter proteins myeloid differentiation factor(MyD)88 and Toll-interacting protein (Tollip). The signaling pathway also includes the production of ROS (H2O2) through the activation of NAD(P)H oxidase by IRAK activation, as well as the activation of PKC, both contributing to NF-κB activation. DHA, by interfering with the production of ROS (through the inhibition of p47phox translocation and/or the scavenging of ROS by its multiple double bonds), would prevent the formation of H2O2, thus limiting all of the downstream cascade leading to COX-2 gene expression. Furthermore, DHA reduces PKCε activation, thus inhibiting ERK1/2 activation, also leading to NF-κB activation and COX-2 expression. TRAF, TNF receptor-associated factor; TAK-1, TGFβ-activated kinase 1; TAB-2, TAK1-binding protein 2; NIK, NF-κB-inducing kinase; IKK, IκB kinase.

Possible Homo sapiens genes, matched automatically to the figure's text: GP9, TAB2, MT-CO2, TOLLIP
